Organism: Arabidopsis thaliana
EC: 2.3.1.181

Function
Catalyzes the transfer of endogenously produced octanoic acid from octanoyl-acyl-carrier-protein onto the lipoyl domains of lipoate-dependent enzymes. Lipoyl-ACP can also act as a substrate although octanoyl-ACP is likely to be the physiological substrate (Probable).

Reactions catalysed
Lipoyl-ACP + apoprotein => Protein N6-(lipoyl)lysine + [ACP]
Octanoyl-[acyl-carrier protein] + apoprotein => [ACP] + Protein N6-(octanoyl)lysine

Enzyme or complex: lipoyl(octanoyl) transferase (Octanoyltransferase, LIP2, UniProt Q9SXP7)